Pathway figure: Phosphate‐induced resistance to pathogen infection in Arabidopsis
Paper: Phosphate‐induced resistance to pathogen infection in Arabidopsis. Beatriz Val‐Torregrosa, et al. Plant J. 2022 Apr;110(2):452-469. PMC9303409, F8
Possible Homo sapiens genes, matched automatically to the figure's text: NPR1, PADI4, TMEM37, ZFP36L1, ETF1, TFAP2C

Caption: Proposed model to explain how Pi content and defense responses are integrated for modulation of resistance to infection by fungal pathogens in Arabidopsis. Treatment with high Pi, MIR399 overexpression, and loss‐of‐function of PHO2 would trigger Pi accumulation, which, in turn, would increase ROS and hormone (SA and JA) levels in Arabidopsis leaves for the induction of genes involved in the SA and JA signaling pathways. Upon pathogen infection, the expression of genes involved in the SA pathway and the ERF1/PDF1.2 branch of the JA pathway would be further induced, while genes in the MYC2/VSP2 branch of the JA pathway are repressed. The interplay between Pi, ROS, and hormones would allow the plant to mount an effective immune response. Although crosstalk between ROS and hormonal pathways has been described (Herrera‐Vásquez et al., ; Xia et al., ), further investigation is needed to elucidate (i) the exact mechanisms by which Pi content modulates ROS production and hormone content and (ii) how these signaling pathways communicate with each other in the coordinated regulation of Pi homeostasis and immune responses.
